EC 1.13.11.18: persulfide dioxygenase

Other names: sulfur dioxygenase; sulfur oxygenase
Class: Oxidoreductases (EC 1.-.-.-) > Acting on single donors with incorporation of molecular oxygen (oxygenases). The oxygen incorporated need not be derived from O2 (EC 1.13.-.-) > With incorporation of two atoms of oxygen (EC 1.13.11.-)
Reaction catalysed:
- S-sulfanylglutathione + O2 + H2O = sulfite + glutathione + 2 H(+)
Rhea reactions: S-sulfanylglutathione + O2 + H2O = sulfite + glutathione + 2 H(+) (RHEA:12981)
Comments:
- Perthiols, formed spontaneously by interactions between thiols and elemental sulfur or sulfide, are the only acceptable substrate to the enzyme.
- The sulfite that is formed by the enzyme can be further converted into sulfate, thiosulfate or S-sulfoglutathione (GSSO3(-)) non-enzymically.
Cofactors recorded on its proteins: Fe(2+) (4)

Swiss-Prot proteins (4 in 4 organisms):
- Arabidopsis thaliana (Mouse-ear cress): GLY3 (Q9C8L4)
- Bos taurus (Bovine): ETHE1 (Q3T094)
- Homo sapiens (Human): ETHE1 (O95571)
- Mus musculus (Mouse): Ethe1 (Q9DCM0)
